Pathway figure: Molecular and metabolic features of the MPS1and MPS2 subtypes
Paper: Applications of Metabolomics to the Clinical Management of Breast Cancer: New Perspectives for Diagnosis, Treatment and Prognosis. Yuqiu Li, et al. Int J Mol Sci. 2026 Mar;27(5). PMC12984177, F3
Possible Homo sapiens genes, matched automatically to the figure's text: PIK3CA, MTOR, SLC2A1, LDHA, FASN

Caption: Molecular and metabolic features of the MPS1and MPS2 subtypes. MPS1 cell lines, characterized by frequent mutations in the PI3K and RTK-RAS pathways, are sensitive to inhibitors of lipid synthesis such as C75. Activation of the PI3K pathway could drive nutrient uptake and enhance lipid synthesis in tumor cells. In the MPS2 subtype, metabolic reprogramming is driven by genomic alterations that enhance glycolysis. Key therapeutic targets include the glucose transporter SLC2A1 and LDHA, whose inhibition disrupts glycolytic flux and promotes cancer cell apoptosis. Furthermore, LDHA blockade enhances anti-tumor immunity by increasing CD8+ T and NK cell infiltration, thereby sensitizing tumors to anti-PD-1 immunotherapy
